N-terminal-XPK (cpd27620) in ModelSEED biochemistry

formula C14H26N4O3R2, charge 2; SMILES *C[C@H]([NH3+])C(=O)N1CCC[C@H]1C(=O)N[C@@H](CCCC[NH3+])C(*)=O

Synonyms: N-terminal-APS-PK-protein; an N-terminal-(A/S)PK-[protein]; an N-terminal-(A/S/P)PK-[protein]; an N-terminal-XPK-[protein]

MetaCyc N-terminal-APS-PK-protein, N-terminal-XPK

Consumed in:
- S-Adenosyl-L-methionine + N-terminal-XPK <=> S-Adenosyl-homocysteine + H+ + N-methyl-terminal-XPK (rxn23229, EC 2.1.1.-)
- 3 S-Adenosyl-L-methionine + N-terminal-XPK <=> 3 S-Adenosyl-homocysteine + 3 H+ + NNN-trimethyl-terminal-XPK (rxn23481, EC 2.1.1.244)
- S-Adenosyl-L-methionine + N-terminal-XPK <=> S-Adenosyl-homocysteine + H+ (rxn42376, EC 2.1.1.299)